D-alanine biosynthesis in Lactococcus lactis subsp. cremoris (strain MG1363)

Class: Amino-acid biosynthesis

Sub-pathway: D-alanine from L-alanine
Step 1 of 1: Alanine racemase, gene alr (llmg_1704), UniProt Q9RLU5, EC 5.1.1.1
  L-alanine = D-alanine [RHEA:20249]
  Cofactors: pyridoxal 5'-phosphate
  Evidence for the pathway: by sequence model
